Organism: Homo sapiens

Regulation collected from pathway and interaction resources:
Small molecules without a cited paper, each acts on [this gene product]: 2187 [CancerDrugsDB]

Intercellular roles and location: cell surface, intracellular, plasma membrane transmembrane, transmembrane, transmembrane predicted

Target: CSMD1
Identifier: Q96PZ7
Protein name: CUB and sushi domain-containing protein 1